coenzyme ferredoxin 420-0 (cpd15864) in ModelSEED biochemistry

formula C19H20N3O12P, charge -2, mass 513.0

BiGG f420_0

Formed in:
- 7,8-didemethyl-8-hydroxy-5-deazariboflavin + lactyl-(2)-diphospho-(5')-guanosine <=> H+ + GMP + coenzyme ferredoxin 420-0 (rxn10566)
Consumed in:
- L-Glutamate + GTP + coenzyme ferredoxin 420-0 <=> Phosphate + GDP + H+ + coenzyme ferredoxin 420-1 (rxn10525)